# SRSF3
Type: protein
Organism: Homo sapiens
Identifier: P84103
Protein name: Serine/arginine-rich splicing factor 3

Curated causal relations that act on it:
PPM1G (Protein phosphatase 1G) down-regulates the activity of SRSF3 by dephosphorylation.
  Evidence (PMID 34290239; Homo sapiens): Here, we found that the PPM1G regulated SRSF3, and high levels of PPM1G decreased SRSF3 activity in HCC cells. PPM1G interacted with SRSF3 and dephosphorylated SRSF3.